# Candicine
KEGG compound C10575
Also called: Ammonium, (p-hydroxyphenethyl)trimethyl-

[Properties]
- Formula: C11H18NO
- Exact mass: 180.1388
- Mol weight: 180.27

[Classification]
- Phytochemical compounds > Alkaloids > Alkaloids derived from tyrosine > Tyramine derivatives

[Cross-references]
- CAS: 6656-13-9
- PubChem: 12758
- ChEBI: 3350
- KNApSAcK: C00002319
- NIKKAJI: J13.637I
